Relations of Homo sapiens LINC02798 in Comparative Toxicogenomics Database, through Pathway Commons

LINC02798 is affected by sodium arsenite [PMID 34032870].